Agt (MGI:MGI:87963)
GO-CAM causal activity model. Organism: Mus musculus.

Annotated activities:
- Agt acts causally upstream of or within kidney development (results in development of renal calyx) [PMID 9466969]
- Agt acts causally upstream of or within kidney development (results in development of renal pelvis) [PMID 8675666]
- Agt acts causally upstream of or within negative regulation of cell population proliferation [PMID 10318840, PMID 11606482, PMID 8675666]
- Agt acts causally upstream of or within vasopressin secretion [PMID 9557921]
- Agt acts causally upstream of or within smooth muscle cell differentiation (occurs in renal pelvis; results in acquisition of features of smooth muscle cell) [PMID 9788961]
- Agt acts causally upstream of or within positive regulation of organ growth [PMID 12660889, PMID 16374517]
- Agt acts causally upstream of or within ovarian follicle rupture [PMID 11384650]
- Agt acts causally upstream of or within smooth muscle cell proliferation (occurs in ureter; acts on population of smooth muscle cell) [PMID 9788961]
- Agt acts causally upstream of or within drinking behavior [PMID 9852267]
- Agt acts causally upstream of or within negative regulation of neuron apoptotic process (occurs in hippocampus) [PMID 9310306]
- Agt acts causally upstream of or within renal response to blood flow involved in circulatory renin-angiotensin regulation of systemic arterial blood pressure [PMID 11606482]
- Agt acts causally upstream of or within cell-matrix adhesion (occurs in brain) [PMID 9734405]
- Agt acts causally upstream of or within aldosterone secretion [PMID 9557921]
- Agt acts causally upstream of or within positive regulation of multicellular organism growth [PMID 12660889]
- Agt acts causally upstream of or within regulation of apoptotic process (occurs in metanephros) [PMID 19404405]
- Agt acts causally upstream of or within hormone metabolic process (input Ins2) [PMID 12660889]
- Agt acts causally upstream of or within positive regulation of gene expression (input Ccl2) [PMID 19404405]
- Agt acts causally upstream of or within blood vessel development (occurs in arteriole) [PMID 8675666]
- Agt acts causally upstream of or within positive regulation of protein kinase C activity (input Prkcb) [PMID 23775122]
- Agt acts causally upstream of or within positive regulation of canonical NF-kappaB signal transduction (occurs in metanephros) [PMID 19404405]
- Agt acts causally upstream of or within kidney development (results in development of papillary duct) [PMID 8675666, PMID 9466969]
- Agt acts causally upstream of or within brain renin-angiotensin system [PMID 9878677]
- Agt acts causally upstream of or within positive regulation of fatty acid biosynthetic process [PMID 11606482]
- Agt acts causally upstream of or within positive regulation of protein kinase C activity (input Prkca) [PMID 23775122]
- Agt acts causally upstream of or within regulation of renal output by angiotensin [PMID 11606482]
- Agt acts causally upstream of or within response to cold [PMID 12574102]
- Agt acts causally upstream of or within regulation of inflammatory response [PMID 19404405]
- Agt acts causally upstream of or within kidney development (results in development of renal medulla) [PMID 8675666]
- Agt acts causally upstream of or within astrocyte activation [PMID 9734405]
- Agt acts causally upstream of or within kidney development (results in development of glomerular tuft) [PMID 9466969]
- Agt acts causally upstream of or within smooth muscle cell proliferation (occurs in renal pelvis; acts on population of smooth muscle cell) [PMID 9788961]
- Agt acts causally upstream of or within regulation of blood pressure [PMID 9557921]
- Agt acts causally upstream of or within angiotensin-mediated vasoconstriction involved in regulation of systemic arterial blood pressure (occurs in aorta) [PMID 10425188]
- Agt acts causally upstream of or within response to salt stress [PMID 9557921]
- Agt acts causally upstream of or within renin-angiotensin regulation of aldosterone production [PMID 9852267]
- Agt acts causally upstream of or within establishment of blood-nerve barrier [PMID 9734405]
- Agt acts causally upstream of or within extracellular matrix organization (occurs in brain) [PMID 9734405]
- Agt acts causally upstream of or within regulation of gene expression (input Klk1b26) [PMID 16585392]
- Agt acts causally upstream of or within positive regulation of peptidyl-serine phosphorylation (input Irs2) [PMID 23775122]
- Agt acts causally upstream of or within blood vessel development (occurs in renal artery) [PMID 9466969]
- Agt acts causally upstream of or within positive regulation of MAPK cascade [PMID 9196031]
- Agt acts causally upstream of or within regulation of systemic arterial blood pressure by circulatory renin-angiotensin [PMID 7989296]
- Agt acts causally upstream of or within smooth muscle cell differentiation (occurs in ureter; results in acquisition of features of smooth muscle cell) [PMID 9788961]
- Agt acts causally upstream of or within blood vessel development (occurs in artery) [PMID 8675666]
- Agt acts causally upstream of or within peristalsis (occurs in renal pelvis) [PMID 9788961]
- Agt acts causally upstream of or within positive regulation of gene expression (input Il6) [PMID 19404405]
- Agt acts causally upstream of or within blood vessel development (occurs in metanephros) [PMID 8675666]
- Agt acts causally upstream of or within branching involved in ureteric bud morphogenesis [PMID 12657564]
- Agt acts causally upstream of or within not branching involved in ureteric bud morphogenesis [PMID 8675666]
- Agt has type 1 angiotensin receptor binding; occurs in pallidum [PMID 9878677]
- Agt has type 1 angiotensin receptor binding; occurs in caudate nucleus [PMID 9878677]
- Agt has type 1 angiotensin receptor binding; occurs in accumbens nucleus [PMID 9878677]
- Agt has type 2 angiotensin receptor binding; input Agtr2; occurs in pallidum [PMID 9878677]
Other statements:
- Agt (located in extracellular region (part of plasma)) [PMID 7989296]
- Agt (located in extracellular region (part of plasma; part of white adipocyte)) [PMID 11606482]
- Agt (located in extracellular region) [PMID 10425188]